Pathway figure: Illustration demonstrating key metabolites and the metabolic pathways that are altered after exposure of U-87 MG gliomas to ACCA
Paper: Metabolic Remodeling of Malignant Gliomas for Enhanced Sensitization during Radiotherapy: An In Vitro Study. Chaim B. Colen, et al. Neurosurgery. ;59(6):1313-1324. PMC3385862, F6
Possible Homo sapiens genes, matched automatically to the figure's text: GPR3

Caption: Illustration demonstrating key metabolites and the metabolic pathways that are altered after exposure of U-87 MG gliomas to ACCA. The key metabolites examined by MRS are outlined (green background). The primary glycolytic metabolic pathway (A ▶ B) is inhibited on exposure of cells to ACCA (red background), which blocks lactate efflux. The metabolism can then shift to the pentose-phosphate pathway (D) and towards mitochondrial respiration (C). Concomitant biosynthetic pathways for amino acids can be up-regulated (E–G) at least during the initial period of exposure to ACCA and before cells undergo metabolic crisis because of long-term exposure to ACCA. Key reducing cofactors (NADPH and NADH) are indicated (yellow background).
